5-aminolevulinate synthase, erythroid-specific, mitochondrial (gene ALAS2, UniProt P22557, HMDBP00017, locus Xp11.21); also called 5-aminolevulinic acid synthase 2, ALAS-E, Delta-ALA synthase 2, Delta-aminolevulinate synthase 2

Organism: Homo sapiens
EC: 2.3.1.37
Location: Mitochondrion matrix
General function: Involved in 5-aminolevulinate synthase activity
Domains: Aminotran_1_2 (PF00155), Preseq_ALAS (PF09029)

Reactions:
reaction R00830 (experimental data)

Pathways:
Glycine, serine and threonine metabolism (map00260); Porphyrin and chlorophyll metabolism (map00860); protoporphyrin-IX biosynthesis

Associated metabolites:
Heme; Fe2+; Pyridoxal 5'-phosphate; Formyl-CoA; Succinyl-CoA; 5-Aminolevulinic acid; Glycine (PMID 17139284, 17016423, 7883699, 12686158, 8407861); Coenzyme A; Carbon dioxide

Gene Ontology:
Biological process: small molecule metabolic process; cellular iron ion homeostasis; response to hypoxia; heme biosynthetic process; protoporphyrinogen IX biosynthetic process; oxygen homeostasis; erythrocyte differentiation; hemoglobin biosynthetic process
Cellular component: mitochondrial inner membrane; mitochondrial matrix
Component: cell part; intracellular part; cytoplasmic part; mitochondrial part; mitochondrial matrix
Function: binding; catalytic activity; transferase activity; transferase activity, transferring acyl groups; transferase activity, transferring acyl groups other than amino-acyl groups; acyltransferase activity; transferase activity, transferring nitrogenous groups; cofactor binding; pyridoxal phosphate binding; n-acyltransferase activity; n-succinyltransferase activity; 5-aminolevulinate synthase activity
Molecular function: pyridoxal phosphate binding; coenzyme binding; glycine binding; 5-aminolevulinate synthase activity
Process: metabolic process; nitrogen compound metabolic process; tetrapyrrole metabolic process; porphyrin metabolic process; biosynthetic process; cellular biosynthetic process; heterocycle biosynthetic process; tetrapyrrole biosynthetic process

References:
PMID 2263504, PMID 2050125, PMID 9642238, PMID 15772651, PMID 8107717, PMID 1570328, PMID 9858242, PMID 10577279, PMID 10029606, PMID 12393718, PMID 12031592, PMID 18760763